Organism: Saccharomyces cerevisiae S288C
Assembly: Homodimer

Components:
- glutathione (CHEBI:16856), 2 copies
- di-mu-sulfido-diiron(2+) (CHEBI:33737), 1 copy
- GRX6 (Monothiol glutaredoxin-6, UniProt Q12438), 2 copies

Evidence: physical interaction evidence used in manual assertion (ECO:0000353); wwpdb:5J3R
References: PMID 27710937, PMID 32910989

Complex: GRX6 iron-sulfur cluster assembly homodimer complex
Complex Portal accession: CPX-2841
Also called: Class II iron-sulfur assembly complex, GRX6; Monothiol iron-sulfur assembly complex, GRX6; GRX6 Fe-S cluster assembly complex

Reversibly binds [2Fe-2S] clusters and appears to play a role in Fe-S cluster assembly and trafficking, and in transferring an intact [2Fe-2S] cluster to an apo acceptor protein.

Gene Ontology: iron-sulfur cluster assembly complex (GO:1990229); iron-sulfur cluster assembly (GO:0016226); cellular iron ion homeostasis (GO:0006879)